Caption: After T-DM1 binds HER2, the HER2–T-DM1 complex undergoes internalization, followed by lysosomal degradation. This process results in the intracellular release of DM1-containing catabolites that bind to tubulin and prevent microtubule polymerization, as well as suppress microtubule dynamic instability. T-DM1 has also been shown to retain mechanisms of action of trastuzumab, including disruption of the HER3/PI3K/AKT signaling pathway and FCγ receptor-mediated engagement of immune effector cells that leads to antibody-dependent cellular cytotoxicity.ADCC: Antibody-dependent cellular cytotoxicity; Lys: Lysine; T-DM1: Trastuzumab emtansine.
Paper: Trastuzumab emtansine: the first targeted chemotherapy for treatment of breast cancer. Parvin F Peddi, et al. Future Oncol. ;9(3):10.2217/fon.13.7. PMC3860880, F1
Pathway figure: Trastuzumab emtansine: the first targeted chemotherapy for treatment of breast cancer
